GO-CAM model of initial steps in the canonical Wnt signaling pathway
Gene Ontology Causal Activity Modeling (GO-CAM) moves beyond GO annotations to structured descriptions of biological functions and systems. Paul D. Thomas, et al. Nat Genet. ;51(10):1429-1433. PMC7012280, Figure 3

This diagram is a screenshot of the interface of the web-based curation platform (Noctua) for GO-CAM models. In this view, each molecular activity is represented by a box, and some of the properties in (the active entity, the location and the target entity) are “folded” into that box. The beta-catenin destruction complex is not folded into its activity box, so that the constituent gene products (e.g. AXIN1) are visible. Noctua is available at http://noctua.geneontology.org (the URL for this model is http://model.geneontology.org/596ef51500000088).

Candidate Homo sapiens genes, from OCR of the figure and alias matching: WNT1, WNT5A, WNT6, WNT7A, WNT8A, WNT8B, WNT10B, WNT2B, WNT16, WNT2, WNT3, WNT7B, WNT11, WNT9A, WNT9B, WNT4, WNT10A, WNT5B, WNT3A, HAS1
